KDM7A (jumonji C domain containing histone demethylase 1 homolog D (S. cerevisiae))
Signalling relations curated in SPIKE. Organism: Homo sapiens.

Downstream: KDM7A activates (+) the regulation of H3K36-unmet by H3K36-met by demethylation, acting on H3K36-met [Shi 2007, PMID 17218267]
Downstream: KDM7A activates (+) the regulation of H3K9-unmet by H3K9-met by demethylation, acting on H3K9-met [Huang 2010, PMID 20084082]
Downstream: KDM7A activates (+) AR. JMJD2C interacts with androgen receptor in vitro and in vivo. Assembly of ligand-bound androgen receptor and JMJD2C on androgen receptor-target genes results in demethylation of trimethyl H3K9 and in stimulation of androgen receptor-dependent transcription. [Wissmann 2007, PMID 17277772]